AT2G45670, calcineurin B subunit-related protein (Arabidopsis thaliana)

Lipid-related gene in the LIPID MAPS Proteome Database (LMP010590). Gene ID 819175. UniProt Q8S8S2.

Synonyms: F17K2.20
Alternate names: calcineurin B subunit-related protein
EC Number: 2.3.1.25
Biophysicochemical Properties: pH dependence: Optimum pH is 9.0. {ECO:0000269 PubMed:19445718};
Catalytic Activity: Acyl-CoA + 1-O-(alk-1-enyl)glycero-3- phosphocholine = CoA + plasmenylcholine. {ECO:0000269 PubMed:19445718}.
Function: Displays acyl-CoA-dependent lysophospholipid acyltransferase activity with a subset of lysophospholipids as substrates. Exhibits strong acylation activity of lysophosphatidylethanolamine (LPE) and lower activity on lysophosphatidate (LPA). Has a preference for 18:1-LPE over 16:0- LPE as acceptor and palmitoyl-CoA (16:0-CoA) as acyl donor. Activity is calcium-independent. {ECO:0000269 PubMed:19445718}.
Pathway: Lipid metabolism; phospholipid metabolism.
Similarity: Belongs to the 1-acyl-sn-glycerol-3-phosphate acyltransferase family. {ECO:0000305}.
Similarity: Contains 3 EF-hand domains. {ECO:0000255 PROSITE- ProRule:PRU00448}.
Subcellular Location: Membrane {ECO:0000305}; Single-pass membrane protein {ECO:0000305}.
KEGG pathways: Ether lipid metabolism; Glycerophospholipid metabolism
Reactome pathways: Acyl chain remodelling of PG; Acyl chain remodelling of PS
GO function: calcium ion binding (IEA); plasmalogen synthase activity (IDA)
GO process: phospholipid biosynthetic process (IEA); phospholipid metabolic process (IDA)
GO component: integral component of membrane (IEA)
Domains: EF-Hand 1, calcium-binding site; EF-hand domain; EF-hand domain pair; Phospholipid/glycerol acyltransferase